Hydrogen peroxide
Organism: Mus musculus

Receptors in cell-cell communication lists:
1. Trpm2 (Transient receptor potential cation channel subfamily M member 2): listed by MEBOCOST; metabolite receptor; PMID 22493272